# fatty acid amide hydrolase 2
KEGG ortholog K19176
Symbol: FAAH2
EC: 3.5.1.99

Functional classification
KEGG Orthology (KO) > Not Included in Pathway or Brite > Unclassified: metabolism > Enzymes with EC numbers
Enzymes > 3. Hydrolases > 3.5  Acting on carbon-nitrogen bonds, other than peptide bonds > 3.5.1  In linear amides > 3.5.1.99  fatty acid amide hydrolase

Genes in model organisms
Homo sapiens (human): FAAH2
Drosophila melanogaster (fruit fly): CG5112, CG5191, CG7900, CG7910, CG8839
Caenorhabditis elegans (nematode): Y53F4B.18
Danio rerio (zebrafish): faah2a, faah2b

Cross-references
GO: 0017064

References
Wei BQ et al. A second fatty acid amide hydrolase with variable distribution among placental mammals. J Biol Chem 281:36569-78 (2006) doi:10.1074/jbc.M606646200
